Curated model of A. baumannii ATCC 19606 (BioModels MODEL2406250008): Isoquinoline alkaloid biosynthesis; rn01110 Biosynthesis of secondary metabolites
Organism: Acinetobacter baumannii ATCC 19606 = CIP 70.34 = JCM 6841
1 reaction and 4 genes.

1. Monophenol,L-dopa:oxygen oxidoreductase, EC 1.14.13.-, 1.14.18.1
   Tyramine + Oxygen + NADH + H+ ⇌ Dopamine + NAD+ + H2O  (cytoplasm)
   Genes: PROKKA_03359 or PROKKA_01255 or PROKKA_01589 or PROKKA_03352